EC 3.2.1.43: beta-L-rhamnosidase (BRENDA)
Reaction: O-beta-L-rhamnopyranosyl-(1-3)-O-beta-L-rhamnopyranosyl-(1-3)-L-rhamnose + 2 H2O = 3 L-rhamnose
Class: Hydrolases > Glycosylases > Glycosidases, i.e. enzymes that hydrolyse O- and S-glycosyl compounds
Synonyms: rhamnosidase,beta-L-, beta-L-rhamnosidase

Kamiya, S; Esaki, S.; Shiba, N. Syntheses of several beta-L-rhamnopyranosides (1987), Agric. Biol. Chem., 51, 2207-2214.
Organisms: Klebsiella aerogenes
Substrates and products: methyl 2-O-(beta-L-rhamnopyranosyl)-alpha-L-arabinopyranoside + H2O -> methyl beta-L-rhamnose + alpha-L-arabinose; methyl 2-O-(beta-L-rhamnopyranosyl)-beta-D-glucopyranoside + H2O -> methyl beta-L-rhamnose + beta-D-glucose

Barker, S.A.; Somers, P.J.; Stacey, M. Arrangement of the L-rhamnose units in Diplococcus pneumoniae type II polysaccharide (1965), Carbohydr. Res., 1, 106-115.
Organisms: Klebsiella aerogenes
Substrates and products: O-beta-L-rhamnopyranosyl-(1-3)-O-beta-L-rhamnopyranosyl-(1-3)-L-rhamnose + H2O -> L-rhamnose
Localisation: intracellular